Common altered signature as effect of multiple dose exposure to doxorubicine a Common altered up- and downregulated genes between P12 and P24 in Hs578T and MDA-MB-231
New insights in gene expression alteration as effect of doxorubicin drug resistance in triple negative breast cancer cells. Cristina Alexandra Ciocan-Cartita, et al. J Exp Clin Cancer Res. 2020;39:241. PMC7664031, F7

Common altered signature as effect of multiple dose exposure to doxorubicine a Common altered up- and downregulated genes between P12 and P24 in Hs578T and MDA-MB-231. b Pathway analysis of differentially expressed genes at P12 and P24 on Hs578T and MDA-MB-231 cell lines using String software

Possible Homo sapiens genes, matched automatically to the figure's text: PAPLN, FHAD1, RRAD, ABCC3, TNFSF10, EPHX1, MX1, CYP21A2, TNF
